Text mining of the figure suggests these Homo sapiens genes: APC, CTNNB1, AR
Text mining of the figure suggests these Mus musculus genes: Apc, Ctnnb1, Ar

Caption: Overview of the canonical WNT pathway. (A) In the canonical pathway without WNT ligands, the destruction complex phosphorylates β-catenin, which is later ubiquitinated and targeted for degradation in proteasomes. The absence of β-catenin represses WNT downstream genes. (B) In the canonical pathway with WNT ligand-receptor binding, the recruited DVL blocks GSK, and the destruction complex disassembles to stabilize β-catenin. The nuclear translocation elicits target gene expression.
Paper: Regulation of pathophysiological and tissue regenerative functions of MSCs mediated via the WNT signaling pathway. Qingtao Zhang, et al. Mol Med Rep. 2021 Sep;24(3):648. PMC8299209, F1
Pathway figure: Pathophysiological and tissue regenerative functions of MSCs mediated via the WNT signaling pathway
